Supercoiled-Duplex-DNAs (cpd28208) in ModelSEED biochemistry

Synonyms: a supercoiled duplex DNA

MetaCyc Supercoiled-Duplex-DNAs

Consumed in:
- ATP + Supercoiled-Duplex-DNAs <=> ADP + Phosphate + Single-Stranded-DNAs (rxn26076)
- H2O + ATP + Supercoiled-Duplex-DNAs <=> ADP + Phosphate + 2 Single-Stranded-DNAs (rxn44220, EC 5.6.2.c, 5.6.2.d)